Regulon: RbtR regulon
Organism: Bifidobacterium breve DSM 20213
Source: RegPrecise 3
Regulator type: Transcription factor
Size: 3 genes in 1 operons
Method: comparative genomics reconstruction; positions are relative to the first gene's start codon
Biological process: Ribitol utilization; Xylitol utilization
Regulator family: AraC
Regulator locus tag: BIFBRE_00268
Regulog: RbtR - Bifidobacteriaceae

Regulated operons:
- rbtT-xylD-rbtR. Site: AAAAAAGTATCA at -125 (score 5.9). Genes: rbtT (BIFBRE_00266): Ribitol/Xylitol/Arabitol transporter, MFS superfamily; xylD (BIFBRE_00267): Xylitol dehydrogenase (EC 1.1.1.9); rbtR (BIFBRE_00268): Transcriptional regulator for polyol utilization, AraC family.
